A mathematical model

Compartments: plasma membrane GO:0005886; cytosol GO:0005829; cell junction GO:0030054; extracellular region GO:0005576; endoplasmic reticulum-Golgi intermediate compartment membrane GO:0033116

Species
- NPHS1 [plasma membrane] [plasma membrane]: symbol species_8981500; Reactome R-HSA-8981500; Reactome R-MMU-8981500; Reactome R-RNO-8981500; Reactome R-CFA-8981500; Reactome R-BTA-8981500; Reactome R-SSC-8981500; Reactome R-DRE-8981500; Reactome R-GGA-8981500. Derived from a Reactome EntityWithAccessionedSequence. This is a protein
- Integrin alpha 6:beta 4:Plectin complex [plasma membrane] [plasma membrane]: symbol species_445996; Reactome R-HSA-445996; Reactome R-MMU-445996; Reactome R-RNO-445996; Reactome R-CFA-445996; Reactome R-BTA-445996; Reactome R-SSC-445996; Reactome R-DRE-445996; Reactome R-XTR-445996. Derived from a Reactome Complex. Here is Reactomes nested structure for this complex: (P23229, P16144, Q15149). Reactome uses a nested structure for complexes, which cannot be fully represented in SBML Level 3 Version 1 core
- ACTN1 [cytosol] [cytosol]: symbol species_354096; Reactome R-HSA-354096; Reactome R-MMU-354096; Reactome R-RNO-451390; Reactome R-CFA-354096; Reactome R-BTA-354096; Reactome R-SSC-354096; Reactome R-DRE-354096; Reactome R-XTR-354096. Derived from a Reactome EntityWithAccessionedSequence. This is a protein
- Nectin-4 cis homodimer [plasma membrane] [plasma membrane]: symbol species_420606; Reactome R-HSA-420606; Reactome R-MMU-420606; Reactome R-RNO-420606; Reactome R-CFA-420606; Reactome R-BTA-420606; Reactome R-SSC-420606; Reactome R-DRE-420606; Reactome R-XTR-420606. Derived from a Reactome Complex. Here is Reactomes nested structure for this complex: (2xQ96NY8). Reactome uses a nested structure for complexes, which cannot be fully represented in SBML Level 3 Version 1 core
- PARVA:TESK1 [cytosol] [cytosol]: symbol species_446404; Reactome R-HSA-446404; Reactome R-MMU-446404; Reactome R-RNO-446404; Reactome R-CFA-446404; Reactome R-BTA-446404; Reactome R-SSC-446404; Reactome R-DRE-446404; Reactome R-GGA-446404. Derived from a Reactome Complex. Here is Reactomes nested structure for this complex: (Q9NVD7, Q15569). Reactome uses a nested structure for complexes, which cannot be fully represented in SBML Level 3 Version 1 core
- p-Y429,Y453,Y470,Y496y-SIRPA:CD47:SKAP2:FYB [plasma membrane] [plasma membrane]: symbol species_391116; Reactome R-HSA-391116; Reactome R-MMU-391116; Reactome R-RNO-391116; Reactome R-CFA-391116; Reactome R-BTA-391116; Reactome R-SSC-391116; Reactome R-GGA-391116. Derived from a Reactome Complex. Here is Reactomes nested structure for this complex: (O75563, P78324, O15117, Q08722). Reactome uses a nested structure for complexes, which cannot be fully represented in SBML Level 3 Version 1 core
- ARHGEF6 [cytosol] [cytosol]: symbol species_195017; Reactome R-HSA-195017; Reactome R-MMU-195017; Reactome R-RNO-195017; Reactome R-CFA-195017; Reactome R-BTA-195017; Reactome R-SSC-195017; Reactome R-DRE-195017; Reactome R-XTR-195017. Derived from a Reactome EntityWithAccessionedSequence. This is a protein
- ILK [cytosol] [cytosol]: symbol species_432864; Reactome R-HSA-432864; Reactome R-MMU-432864; Reactome R-RNO-432864; Reactome R-CFA-432864; Reactome R-BTA-432864; Reactome R-SSC-432864; Reactome R-DRE-432864; Reactome R-XTR-432864. Derived from a Reactome EntityWithAccessionedSequence. This is a protein
- ParvB/Affixin:Alpha-Pix [cytosol] [cytosol]: symbol species_446035; Reactome R-HSA-446035; Reactome R-MMU-446035; Reactome R-RNO-446035; Reactome R-CFA-446035; Reactome R-BTA-446035; Reactome R-SSC-446035; Reactome R-DRE-446035; Reactome R-XTR-446035. Derived from a Reactome Complex. Here is Reactomes nested structure for this complex: (Q9HBI1, Q15052). Reactome uses a nested structure for complexes, which cannot be fully represented in SBML Level 3 Version 1 core
- CRB3 [plasma membrane] [plasma membrane]: symbol species_420009; Reactome R-HSA-420009. Derived from a Reactome EntityWithAccessionedSequence. This is a protein
- SIRPB1 [plasma membrane] [plasma membrane]: symbol species_197568; Reactome R-HSA-197568; Reactome R-MMU-197568; Reactome R-MMU-197568-2; Reactome R-MMU-197568-3; Reactome R-MMU-197568-4; Reactome R-MMU-197568-5; Reactome R-MMU-197568-6; Reactome R-MMU-197568-7. Derived from a Reactome EntityWithAccessionedSequence. This is a protein
- CADM1 [plasma membrane] [plasma membrane]: symbol species_420589; Reactome R-HSA-420589; Reactome R-MMU-420589; Reactome R-RNO-420589; Reactome R-CFA-420589; Reactome R-BTA-420589; Reactome R-SSC-420589; Reactome R-DRE-420589; Reactome R-XTR-420589. Derived from a Reactome EntityWithAccessionedSequence. This is a protein
- p-Y428,Y452,Y469,Y495-SIRPA:CD47:PTK2B [plasma membrane] [plasma membrane]: symbol species_391113; Reactome R-HSA-391113; Reactome R-MMU-391113; Reactome R-RNO-391113; Reactome R-CFA-391113; Reactome R-BTA-391113; Reactome R-SSC-391113; Reactome R-GGA-391113. Derived from a Reactome Complex. Here is Reactomes nested structure for this complex: (P78324, Q14289, Q08722). Reactome uses a nested structure for complexes, which cannot be fully represented in SBML Level 3 Version 1 core
- NPHS1 dimer [plasma membrane] [plasma membrane]: symbol species_373670; Reactome R-HSA-373670; Reactome R-MMU-373670; Reactome R-RNO-373670; Reactome R-CFA-373670; Reactome R-BTA-373670; Reactome R-SSC-373670; Reactome R-DRE-373670; Reactome R-DME-373670. Derived from a Reactome Complex. Here is Reactomes nested structure for this complex: (2xO60500). Reactome uses a nested structure for complexes, which cannot be fully represented in SBML Level 3 Version 1 core
- Nectin-1 cis homodimer [plasma membrane] [plasma membrane]: symbol species_420607; Reactome R-HSA-420607; Reactome R-MMU-420607; Reactome R-RNO-420607; Reactome R-CFA-420607; Reactome R-BTA-420607; Reactome R-SSC-420607; Reactome R-DRE-420607; Reactome R-XTR-420607. Derived from a Reactome Complex. Here is Reactomes nested structure for this complex: (2xQ15223). Reactome uses a nested structure for complexes, which cannot be fully represented in SBML Level 3 Version 1 core
- MPP5 [plasma membrane] [plasma membrane]: symbol species_419969; Reactome R-HSA-419969. Derived from a Reactome EntityWithAccessionedSequence. This is a protein
- Beta-catenin/gamma catenin [plasma membrane] [plasma membrane]: symbol species_418993; Reactome R-HSA-418993; Reactome R-MMU-418993; Reactome R-RNO-418993; Reactome R-CFA-418993; Reactome R-BTA-418993; Reactome R-SSC-418993; Reactome R-DRE-418993; Reactome R-XTR-418993. Derived from a Reactome DefinedSet. This is a list of alternative entities, any of which can perform the given function
- LIMS1 [cytosol] [cytosol]: symbol species_432859; Reactome R-HSA-432859; Reactome R-MMU-432859; Reactome R-RNO-432859; Reactome R-CFA-432859; Reactome R-BTA-432859; Reactome R-SSC-432859; Reactome R-DRE-432859; Reactome R-XTR-432859. Derived from a Reactome EntityWithAccessionedSequence. This is a protein
- PARVB:alpha actinin [cytosol] [cytosol]: symbol species_446335; Reactome R-HSA-446335; Reactome R-MMU-446335; Reactome R-RNO-446335; Reactome R-CFA-446335; Reactome R-BTA-446335; Reactome R-SSC-446335; Reactome R-DRE-446335; Reactome R-XTR-446335. Derived from a Reactome Complex. Here is Reactomes nested structure for this complex: (Q9HBI1, P12814). Reactome uses a nested structure for complexes, which cannot be fully represented in SBML Level 3 Version 1 core
- Keratin 5/14 [cytosol] [cytosol]: symbol species_446069; Reactome R-HSA-446069; Reactome R-MMU-446069; Reactome R-RNO-446069; Reactome R-SSC-446069; Reactome R-DRE-446069. Derived from a Reactome Polymer. Molecules that consist of an indeterminate number of repeated units. Includes complexes whose stoichiometry is variable or unknown. The repeated unit(s) is(are) identified in the repeatedUnit slot
- MIGFILIN:VASP [cytosol] [cytosol]: symbol species_446308; Reactome R-HSA-446308; Reactome R-MMU-446308; Reactome R-RNO-446308; Reactome R-CFA-446308; Reactome R-SSC-446308; Reactome R-DRE-446308; Reactome R-XTR-446308; Reactome R-DME-446308. Derived from a Reactome Complex. Here is Reactomes nested structure for this complex: (Q8WUP2, P50552). Reactome uses a nested structure for complexes, which cannot be fully represented in SBML Level 3 Version 1 core
- SDK1(?-2213) [plasma membrane] [plasma membrane]: symbol species_3006482; Reactome R-HSA-3006482; Reactome R-MMU-3006482; Reactome R-CFA-3006482; Reactome R-BTA-3006482; Reactome R-SSC-3006482; Reactome R-DRE-3006482; Reactome R-GGA-3006482. Derived from a Reactome EntityWithAccessionedSequence. This is a protein
- F-actin [cytosol] [cytosol]: symbol species_201877; Reactome R-HSA-201877; CHEBI:30616; Reactome R-MMU-201877; Reactome R-RNO-201877; Reactome R-CFA-201877; Reactome R-BTA-201877; Reactome R-SSC-201877; Reactome R-DRE-201877. Derived from a Reactome Polymer. Molecules that consist of an indeterminate number of repeated units. Includes complexes whose stoichiometry is variable or unknown. The repeated unit(s) is(are) identified in the repeatedUnit slot
- Par3:Par6:aPKC complex [cytosol] [cytosol]: symbol species_419976; Reactome R-HSA-419976; Reactome R-MMU-419976; Reactome R-RNO-419976; Reactome R-CFA-419976; Reactome R-BTA-419976; Reactome R-SSC-419976; Reactome R-DRE-419976; Reactome R-GGA-419976. Derived from a Reactome Complex. Here is Reactomes nested structure for this complex: (P41743, Q8TEW0, Q9BYG5, Q9NPB6, Q9BYG4). Reactome uses a nested structure for complexes, which cannot be fully represented in SBML Level 3 Version 1 core
- PTK2B [cytosol] [cytosol]: symbol species_390932; Reactome R-HSA-390932; Reactome R-MMU-390932; Reactome R-RNO-390932; Reactome R-CFA-390932; Reactome R-BTA-390932; Reactome R-SSC-390932; Reactome R-DRE-390932; Reactome R-XTR-390932. Derived from a Reactome EntityWithAccessionedSequence. This is a protein
- CTNND1 [plasma membrane] [plasma membrane]: symbol species_418996; Reactome R-HSA-418996; Reactome R-MMU-418996; Reactome R-RNO-418996; Reactome R-CFA-418996; Reactome R-BTA-418996; Reactome R-SSC-418996; Reactome R-DRE-418996; Reactome R-XTR-418996. Derived from a Reactome EntityWithAccessionedSequence. This is a protein
- F-actin [plasma membrane] [plasma membrane]: symbol species_196015; Reactome R-HSA-196015; Reactome R-MMU-196015; Reactome R-RNO-196015; Reactome R-CFA-196015; Reactome R-BTA-196015; Reactome R-SSC-196015; Reactome R-DRE-196015; Reactome R-XTR-196015. Derived from a Reactome Polymer. Molecules that consist of an indeterminate number of repeated units. Includes complexes whose stoichiometry is variable or unknown. The repeated unit(s) is(are) identified in the repeatedUnit slot
- KIRREL2, KIRREL3 [plasma membrane] [plasma membrane]: symbol species_936056; Reactome R-HSA-936056; Reactome R-MMU-936056; Reactome R-RNO-936056; Reactome R-CFA-936056; Reactome R-BTA-936056; Reactome R-SSC-936056; Reactome R-DRE-936056; Reactome R-DME-936056. Derived from a Reactome DefinedSet. This is a list of alternative entities, any of which can perform the given function
- MIG-2:MIGFILIN [cytosol] [cytosol]: symbol species_430295; Reactome R-HSA-430295; Reactome R-MMU-430295; Reactome R-RNO-430295; Reactome R-CFA-430295; Reactome R-BTA-430295; Reactome R-SSC-430295; Reactome R-DRE-430295; Reactome R-XTR-430295. Derived from a Reactome Complex. Here is Reactomes nested structure for this complex: (Q96AC1, Q8WUP2). Reactome uses a nested structure for complexes, which cannot be fully represented in SBML Level 3 Version 1 core
- SIRPA [plasma membrane] [plasma membrane]: symbol species_3209922; Reactome R-HSA-3209922; Reactome R-MMU-3209922; Reactome R-RNO-3209922; Reactome R-CFA-3209922; Reactome R-BTA-3209922; Reactome R-SSC-3209922; Reactome R-GGA-3209922. Derived from a Reactome EntityWithAccessionedSequence. This is a protein
- TESK1 [cytosol] [cytosol]: symbol species_446396; Reactome R-HSA-446396; Reactome R-MMU-446396; Reactome R-RNO-446396; Reactome R-CFA-446396; Reactome R-BTA-446396; Reactome R-SSC-446396; Reactome R-DRE-446396; Reactome R-GGA-446396. Derived from a Reactome EntityWithAccessionedSequence. This is a protein
- PINCH [cytosol] [cytosol]: symbol species_446104; Reactome R-HSA-446104; Reactome R-MMU-446104; Reactome R-RNO-446104; Reactome R-CFA-446104; Reactome R-BTA-446104; Reactome R-SSC-446104; Reactome R-DRE-446104; Reactome R-XTR-446104. Derived from a Reactome CandidateSet. A list of entities, one or more of which might perform the given function
- BP230 [plasma membrane] [plasma membrane]: symbol species_447012; Reactome R-HSA-447012; Reactome R-MMU-447012; Reactome R-RNO-447012; Reactome R-CFA-447012; Reactome R-SSC-447012; Reactome R-DRE-447012; Reactome R-DME-447012; Reactome R-CEL-447012. Derived from a Reactome CandidateSet. A list of entities, one or more of which might perform the given function
- ATP [cytosol] [cytosol]: symbol species_113592; CHEBI:30616; Reactome R-ALL-113592. Derived from a Reactome SimpleEntity. This is a small compound
- Necl-1/Necl-2/Necl-3 homodimer [plasma membrane] [plasma membrane]: symbol species_420583; Reactome R-HSA-420583; Reactome R-MMU-420583; Reactome R-RNO-420583; Reactome R-CFA-420583; Reactome R-BTA-420583; Reactome R-SSC-420583; Reactome R-DRE-420583; Reactome R-XTR-420583. Derived from a Reactome DefinedSet. This is a list of alternative entities, any of which can perform the given function
- ILK:Integrin beta-1 [plasma membrane] [plasma membrane]: symbol species_446408; Reactome R-HSA-446408; Reactome R-MMU-446408; Reactome R-RNO-446408; Reactome R-CFA-446408; Reactome R-BTA-446408; Reactome R-SSC-446408; Reactome R-DRE-446408; Reactome R-XTR-446408. Derived from a Reactome Complex. Here is Reactomes nested structure for this complex: (Q13418, P05556). Reactome uses a nested structure for complexes, which cannot be fully represented in SBML Level 3 Version 1 core
- Integrin alpha6beta4 [plasma membrane] [plasma membrane]: symbol species_215997; Reactome R-HSA-215997; Reactome R-MMU-215997; Reactome R-RNO-215997; Reactome R-CFA-215997; Reactome R-BTA-215997; Reactome R-SSC-215997; Reactome R-DRE-215997; Reactome R-XTR-215997. Derived from a Reactome Complex. Here is Reactomes nested structure for this complex: (P23229, P16144). Reactome uses a nested structure for complexes, which cannot be fully represented in SBML Level 3 Version 1 core
- Nectin cis-homodimer [plasma membrane] [plasma membrane]: symbol species_433730; Reactome R-HSA-433730; Reactome R-MMU-433730; Reactome R-RNO-433730; Reactome R-CFA-433730; Reactome R-BTA-433730; Reactome R-SSC-433730; Reactome R-DRE-433730; Reactome R-XTR-433730. Derived from a Reactome Complex. Here is Reactomes nested structure for this complex: (2xQ9NQS3, 2xQ96NY8, 2xQ92692, 2xQ15223). Reactome uses a nested structure for complexes, which cannot be fully represented in SBML Level 3 Version 1 core
- PVRL3 [plasma membrane] [plasma membrane]: symbol species_449762; Reactome R-HSA-449762; Reactome R-MMU-449762; Reactome R-RNO-449762; Reactome R-CFA-449762; Reactome R-BTA-449762; Reactome R-SSC-449762; Reactome R-DRE-449762; Reactome R-XTR-449762. Derived from a Reactome EntityWithAccessionedSequence. This is a protein
- CD2AP:p-Nephrin:Fyn:NEPH1 [plasma membrane] [plasma membrane]: symbol species_373680; Reactome R-HSA-373680. Derived from a Reactome Complex. Here is Reactomes nested structure for this complex: (2xO60500, Q96J84, Q9Y5K6, P06241). Reactome uses a nested structure for complexes, which cannot be fully represented in SBML Level 3 Version 1 core
- SKAP2 [cytosol] [cytosol]: symbol species_390927; Reactome R-HSA-390927; Reactome R-MMU-390927; Reactome R-RNO-390927; Reactome R-CFA-390927; Reactome R-BTA-390927; Reactome R-SSC-390927; Reactome R-GGA-390927. Derived from a Reactome EntityWithAccessionedSequence. This is a protein
- Nectin-1:Nectin-4 trans heterodimer [cell junction] [cell junction]: symbol species_420609; Reactome R-HSA-420609; Reactome R-MMU-420609; Reactome R-RNO-420609; Reactome R-CFA-420609; Reactome R-BTA-420609; Reactome R-SSC-420609; Reactome R-DRE-420609; Reactome R-XTR-420609. Derived from a Reactome Complex. Here is Reactomes nested structure for this complex: (2xQ96NY8, 2xQ15223). Reactome uses a nested structure for complexes, which cannot be fully represented in SBML Level 3 Version 1 core
- GRB2-1 [cytosol] [cytosol]: symbol species_74686; Reactome R-HSA-74686; Reactome R-MMU-9029108; Reactome R-RNO-74686; Reactome R-CFA-74686; Reactome R-BTA-74686; Reactome R-SSC-74686; Reactome R-DRE-74686; Reactome R-XTR-74686. Derived from a Reactome EntityWithAccessionedSequence. This is a protein
- Migfilin:Filamin A:F-actin [cytosol] [cytosol]: symbol species_430323; Reactome R-HSA-430323; CHEBI:30616; Reactome R-MMU-430323; Reactome R-RNO-430323; Reactome R-CFA-430323; Reactome R-BTA-430323; Reactome R-SSC-430323; Reactome R-DRE-430323. Derived from a Reactome Complex. Here is Reactomes nested structure for this complex: (Q14315, 30616, P63261, Q8WUP2, P21333, P60709). Reactome uses a nested structure for complexes, which cannot be fully represented in SBML Level 3 Version 1 core Interaction of Filamin with Migfiln mediates the association with the Migfilin with actin filaments (Tu et al., 2002).
- PXN [plasma membrane] [plasma membrane]: symbol species_180493; Reactome R-HSA-180493; Reactome R-MMU-180493; Reactome R-RNO-180493; Reactome R-CFA-180493; Reactome R-BTA-180493; Reactome R-SSC-180493; Reactome R-DRE-180493; Reactome R-XTR-180493. Derived from a Reactome EntityWithAccessionedSequence. This is a protein
- PTPN6,PTPN11 [cytosol] [cytosol]: symbol species_389744; Reactome R-HSA-389744; Reactome R-MMU-389744; Reactome R-RNO-389744; Reactome R-CFA-389744; Reactome R-BTA-389744; Reactome R-SSC-389744; Reactome R-DRE-197938; Reactome R-XTR-389744. Derived from a Reactome DefinedSet. This is a list of alternative entities, any of which can perform the given function
- PARVA:Paxillin [plasma membrane] [plasma membrane]: symbol species_446326; Reactome R-HSA-446326; Reactome R-MMU-446326; Reactome R-RNO-446326; Reactome R-CFA-446326; Reactome R-BTA-446326; Reactome R-SSC-446326; Reactome R-DRE-446326; Reactome R-XTR-446326. Derived from a Reactome Complex. Here is Reactomes nested structure for this complex: (P49023, Q9NVD7). Reactome uses a nested structure for complexes, which cannot be fully represented in SBML Level 3 Version 1 core
- PLEC [cytosol] [cytosol]: symbol species_201575; Reactome R-HSA-201575; Reactome R-MMU-201575; Reactome R-RNO-201575; Reactome R-CFA-201575; Reactome R-BTA-201575; Reactome R-SSC-201575; Reactome R-DRE-201575; Reactome R-XTR-201575. Derived from a Reactome EntityWithAccessionedSequence. This is a protein
- PI3K [cytosol] [cytosol]: symbol species_74693; Reactome R-HSA-74693; Reactome R-MMU-74693; Reactome R-RNO-74693; Reactome R-CFA-74693; Reactome R-BTA-74693; Reactome R-SSC-74693; Reactome R-DRE-74693; Reactome R-XTR-74693. Derived from a Reactome Complex. Here is Reactomes nested structure for this complex: (P27986, P42336, O00459, P42338). Reactome uses a nested structure for complexes, which cannot be fully represented in SBML Level 3 Version 1 core
- IQGAP1 [plasma membrane] [plasma membrane]: symbol species_381681; Reactome R-HSA-381681; Reactome R-MMU-381681; Reactome R-RNO-381681; Reactome R-CFA-381681; Reactome R-BTA-381681; Reactome R-SSC-381681; Reactome R-DRE-381681; Reactome R-XTR-381681. Derived from a Reactome EntityWithAccessionedSequence. This is a protein
- SIRPB1:TYROBP [plasma membrane] [plasma membrane]: symbol species_210222; Reactome R-HSA-210222; Reactome R-MMU-210222; Reactome R-RNO-210222; Reactome R-SSC-210222. Derived from a Reactome Complex. Here is Reactomes nested structure for this complex: (O43914, O00241). Reactome uses a nested structure for complexes, which cannot be fully represented in SBML Level 3 Version 1 core
- p-Y429,Y453,Y470,Y496-SIRPA:CD47 [plasma membrane] [plasma membrane]: symbol species_391115; Reactome R-HSA-391115; Reactome R-MMU-391115; Reactome R-RNO-391115; Reactome R-CFA-391115; Reactome R-BTA-391115; Reactome R-SSC-391115; Reactome R-GGA-391115. Derived from a Reactome Complex. Here is Reactomes nested structure for this complex: (P78324, Q08722). Reactome uses a nested structure for complexes, which cannot be fully represented in SBML Level 3 Version 1 core
- Nectin-1:PVRL3 trans heterodimer [cell junction] [cell junction]: symbol species_420601; Reactome R-HSA-420601; Reactome R-MMU-420601; Reactome R-RNO-420601; Reactome R-CFA-420601; Reactome R-BTA-420601; Reactome R-SSC-420601; Reactome R-DRE-420601; Reactome R-XTR-420601. Derived from a Reactome Complex. Here is Reactomes nested structure for this complex: (2xQ9NQS3, 2xQ15223). Reactome uses a nested structure for complexes, which cannot be fully represented in SBML Level 3 Version 1 core
- PRV:PVRL3 trans heterodimer [cell junction] [cell junction]: symbol species_420579; Reactome R-HSA-420579; Reactome R-MMU-420579; Reactome R-RNO-420579; Reactome R-CFA-420579; Reactome R-SSC-420579; Reactome R-DRE-420579. Derived from a Reactome Complex. Here is Reactomes nested structure for this complex: (Q9NQS3, P15151). Reactome uses a nested structure for complexes, which cannot be fully represented in SBML Level 3 Version 1 core
- Necl-1:Nectin-1 trans heterodimer [cell junction] [cell junction]: symbol species_420585; Reactome R-HSA-420585; Reactome R-MMU-420585; Reactome R-RNO-420585; Reactome R-CFA-420585; Reactome R-BTA-420585; Reactome R-SSC-420585; Reactome R-DRE-420585; Reactome R-XTR-420585. Derived from a Reactome Complex. Here is Reactomes nested structure for this complex: (Q15223, Q8N126). Reactome uses a nested structure for complexes, which cannot be fully represented in SBML Level 3 Version 1 core
- CTNNA1 [plasma membrane] [plasma membrane]: symbol species_191735; Reactome R-HSA-191735; Reactome R-MMU-191735; Reactome R-RNO-191735; Reactome R-CFA-191735; Reactome R-BTA-191735; Reactome R-SSC-191735; Reactome R-DRE-191735; Reactome R-XTR-191735. Derived from a Reactome EntityWithAccessionedSequence. This is a protein
- PI3K:CD2AP:p-Nephrin:Fyn:NEPH1 [plasma membrane] [plasma membrane]: symbol species_451720; Reactome R-HSA-451720. Derived from a Reactome Complex. Here is Reactomes nested structure for this complex: (P27986, 2xO60500, Q96J84, Q9Y5K6, P42336, O00459, P42338, P06241). Reactome uses a nested structure for complexes, which cannot be fully represented in SBML Level 3 Version 1 core
- CRB3:PALS1:PATJ complex [plasma membrane] [plasma membrane]: symbol species_420663; Reactome R-HSA-420663. Derived from a Reactome Complex. Here is Reactomes nested structure for this complex: (Q8N3R9, Q9BUF7, Q8NI35). Reactome uses a nested structure for complexes, which cannot be fully represented in SBML Level 3 Version 1 core
- F-actin:ANG [plasma membrane] [plasma membrane]: symbol species_5692424; Reactome R-HSA-5692424; Reactome R-MMU-5692424; Reactome R-RNO-5692424; Reactome R-BTA-5692424; Reactome R-DRE-5692424; Reactome R-GGA-5692424. Derived from a Reactome Complex. Here is Reactomes nested structure for this complex: (P63261, P03950, P60709). Reactome uses a nested structure for complexes, which cannot be fully represented in SBML Level 3 Version 1 core
- CADM3 [plasma membrane] [plasma membrane]: symbol species_198169; Reactome R-HSA-198169; Reactome R-MMU-198169; Reactome R-RNO-198169; Reactome R-CFA-198169; Reactome R-BTA-198169; Reactome R-SSC-198169; Reactome R-DRE-198169; Reactome R-XTR-198169. Derived from a Reactome EntityWithAccessionedSequence. This is a protein
- p-Y428,Y452,Y469,Y495-SIRPA:CD47:GRB2-1 [plasma membrane] [plasma membrane]: symbol species_391112; Reactome R-HSA-391112; Reactome R-MMU-391112; Reactome R-RNO-391112; Reactome R-CFA-391112; Reactome R-BTA-391112; Reactome R-SSC-391112; Reactome R-GGA-391112. Derived from a Reactome Complex. Here is Reactomes nested structure for this complex: (P78324, Q08722, P62993). Reactome uses a nested structure for complexes, which cannot be fully represented in SBML Level 3 Version 1 core

This is Cell-Cell communication (SBML model, repository bioc/tidysbml).

Publication: PMID 16691243, PMID 20554646, PMID 17766183, PMID 18837673, PMID 1616050, PMID 12598678
Annotated as: Reactome R-HSA-1500931

Cell-to-Cell communication is crucial for multicellular organisms because it allows organisms to coordinate the activity of their cells. Some cell-to-cell communication requires direct cell-cell contacts mediated by receptors on their cell surfaces. Members of the immunoglobulin superfamily (IgSF) proteins are some of the cell surface receptors involved in cell-cell recognition, communication and many aspects of the axon guidance and synapse formation-the crucial processes during embryonal development (Rougon and Hobert 2003).Processes annotated here as aspects of cell junction organization mediate the formation and maintenance of adherens junctions, tight junctions, and gap junctions, as well as aspects of cellular interactions with extracellular matrix and hemidesmosome assembly. Nephrin protein family interactions are central to the formation of the slit diaphragm, a modified adherens junction. Interactions among members of the signal regulatory protein family are important for the regulation of migration and phagocytosis by myeloid cells. (part 1 of 4)